Role of IL-17 Pathways in Immune Privilege: A RNA Deep Sequencing Analysis of the Mice Testis Exposure to Fluoride
Role of IL-17 Pathways in Immune Privilege: A RNA Deep Sequencing Analysis of the Mice Testis Exposure to Fluoride. Meijun Huo, et al. Sci Rep. 2016;6:32173. PMC5004130, F6

The genes marked with red color indicated their value of genetic expression were significantly changed in the 100 mg/l NaF group. MAP2K3/MAP2K6marked by MKK3/6, MAP2K1/MAP2K2 marked by MKK1/2, and PIK3R1 marked by PI3K.

Candidate Homo sapiens genes, from OCR of the figure and alias matching: BAS, JAK2, RELA, IL4, CCL1, CP, CRP
Candidate Mus musculus genes, from OCR of the figure and alias matching: Bas, Jak2, Rela, Il4, Mp, Ccl1, Tag, Cp, Crp
